Organism: Homo sapiens

Regulation collected from pathway and interaction resources:
AKT1 (RAC-alpha serine/threonine-protein kinase) activates [this gene product] [PhosphoSite, SIGNOR, iPTMnet; PMID 23462102]
PPP2CA (Serine/threonine-protein phosphatase 2A catalytic subunit alpha isoform) inhibits [this gene product] [SIGNOR; PMID 23462102]
PPP2CA+PPP2R1A+PPP2R2A complex inhibits [this gene product] [SIGNOR; PMID 23462102]
AR (Androgen receptor) regulates transcription of [this gene product] [HTRIdb; PMID 20610535]
Phosphorylation at Ser1194 by PPP2CA [SIGNOR; PMID 23462102]; AKT1 [PhosphoSite, SIGNOR; PMID 23462102]; PPP2R1A [SIGNOR; PMID 23462102]; PPP2R2A [SIGNOR; PMID 23462102]

Intercellular roles and location: intracellular, transmembrane

Target: DOCK6
Identifier: Q96HP0
Protein name: Dedicator of cytokinesis protein 6